MNXR131168: 4-hydroxyacetophenone monooxygenase

Reaction: Unknown (MNXM1104963) + NADP(+) (MNXM5) + H2O (WATER) = 3-Chloro-2-butanone (MNXM166139) + O2 (MNXM735438) + NADPH (MNXM738702)
Not balanced or not checked.
Compounds:
- Unknown (MNXM1104963; sabiorkM:7)
- NADP(+) (MNXM5; chebi:58349), C21H25N7O17P3, charge -3, SMILES NC(=O)C1=CC=C[N+]([C@@H]2O[C@H](COP(=O)([O-])OP(=O)([O-])OC[C@H]3O[C@@H](N4C=NC5=C4N=CN=C5N)[C@H](OP(=O)([O-])[O-])[C@@H]3O)[C@@H](O)[C@H]2O)=C1
- H2O (WATER; mnx:WATER), H2O, charge 0, SMILES [H]O[H]
- 3-Chloro-2-butanone (MNXM166139; sabiorkM:27492), C4H7ClO, charge 0, SMILES CC(=O)C(C)Cl
- O2 (MNXM735438; chebi:15379), O2, charge 0, SMILES O=O
- NADPH (MNXM738702; chebi:57783), C21H26N7O17P3, charge -4, SMILES NC(=O)C1=CN([C@@H]2O[C@H](COP(=O)([O-])OP(=O)([O-])OC[C@H]3O[C@@H](N4C=NC5=C4N=CN=C5N)[C@H](OP(=O)([O-])[O-])[C@@H]3O)[C@@H](O)[C@H]2O)C=CC1
EC numbers: 1.14.13.84 (4-hydroxyacetophenone monooxygenase)

The same reaction in each source database:
- SABIO-RK 12219: H+ + NADPH + O2 + 3-Chloro-2-butanone = Unknown + H2O + NADP+
